# sucrose-phosphate synthase
KEGG ortholog K00696
Symbol: sps, SPS
EC: 2.4.1.14

Reactions catalysed:
- UDP-glucose + D-Fructose 6-phosphate <=> UDP + Sucrose 6'-phosphate (R00766)

Pathways:
- Starch and sucrose metabolism (map00500)
- Metabolic pathways (map01100)
- Biosynthesis of secondary metabolites (map01110)

Functional classification:
- Enzymes > 2. Transferases > 2.4  Glycosyltransferases > 2.4.1  Hexosyltransferases > 2.4.1.14  sucrose-phosphate synthase

Genes in model organisms:
- Arabidopsis thaliana (thale cress): SPS3F, ATSPS4F, SPS2F, SPS1F
- Oryza sativa japonica (Japanese rice): 4324364, OsJ_05652, OsSPS3F, OsSPS4F, 4350151
- Synechocystis sp. PCC 6803: sps

Cross-references:
- COG: COG0438
- GO: 0046524
- CAZy: GT4

References:
- Park JY et al. Over-expression of an arabidopsis family A sucrose phosphate synthase (SPS) gene alters plant growth and fibre development. Transgenic Res 17:181-92 (2008) doi:10.1007/s11248-007-9090-2
- Curatti L et al. Sucrose-phosphate synthase from Synechocystis sp. strain PCC 6803: identification of the spsA gene and characterization of the enzyme expressed in Escherichia coli. J Bacteriol 180:6776-9 (1998) PMID:9852031
